Diglycerides
Bos taurus, Comparative Toxicogenomics Database, MeSH D004075

Effects on cell and tissue processes:
- [DDT results in increased negative regulation of diacylglycerol biosynthetic process] which results in decreased abundance of Diglycerides, in Cervix Uteri, Myometrium (PMID 34343560)
